A biosynthetic gene cluster
Organism: Pseudomonas aeruginosa PAO1 (NCBI taxon 208964)
Biosynthetic class: other
Locus: AF002222.1
Annotation: completeness unknown, quality questionable.

Genes, in cluster order
- pvcA (AAC21671.1; 327 aa, + strand): PvcA. predicted role: biosynthetic, additional; domains DIT1_PvcA
- pvcB (AAC21672.1; 291 aa, + strand): PvcB. predicted role: biosynthetic, additional; domain order TauD
- pvcC (AAC21673.1; 500 aa, + strand): PvcC
- pvcD (AAC21674.1; 215 aa, + strand): PvcD
- AAC21675.1 (312 aa, - strand): transcriptional activator PtxR. predicted role: regulatory

References: PMID 10383985, PMID 18689486, PMID 18824174

This cluster makes paerucumarin (MIBiG BGC0000923).

Compounds
- paerucumarin: C10H5NO4, 203.0219 Da; SMILES OC1=C(O)C=C2C=C([N+]#[C-])C(=O)OC2=C1; database ids npatlas:NPA018070